Rationale for development of ligelizumab in food allergy
The rationale for development of ligelizumab in food allergy. Robert A. Wood, et al. World Allergy Organ J. 2022 Sep;15(9):100690. PMC9483652, F3

Consequences of ligelizumab-mediated IgE binding blockade to FcεRI and CD23 expressing cells. Ligelizumab binds to free IgE and blocks its binding to FcεRI expressed on mast cells and basophils. The reduced availability of free IgE leads to the loss of FcεRI receptor numbers, which contributes to the effects of ligelizumab. The combined effects lead to a reduction in allergen-induced activation of mast cells and basophils, thereby reducing the release of pro-inflammatory mediators, with the potential to prevent food-induced allergic response and anaphylaxis. Ligelizumab also blocks the IgE/CD23 pathway, which may have implications for antigen presentation and IgE transport.,, GI, gastrointestinal tract; FA, food allergy, FcεRI, high-affinity IgE receptor; CD23, low-affinity IgE receptor; IgE, immunoglobulin E
